Regulon: LndYR regulon
Species: Streptomyces scabiei 87.22
Database: RegPrecise 3
Biological process: Antibiotic resistance
Regulator family: GntR/Others
Regulog: LndYR - Streptomycetaceae
Regulator type: Transcription factor
Size: 7 genes in 2 operons
Method: comparative genomics reconstruction; positions are relative to the first gene's start codon

Regulated operons:
- lndYR-lndWA-lndWP-lndWP. Site: CTTTCACTACTCAATTAGTGAAAG at -36 (score 5.9). Genes: lndYR (SCAB_49471): Transcriptional regulator of landomycin production, GntR family; lndWA (SCAB_49461): Landomycin ABC transporter, ATP-binding protein; lndWP (SCAB_49451): Landomycin ABC transporter, permease protein; lndWP (SCAB_49441): Landomycin ABC transporter, permease protein.
- lndYR-lndWA-lndWP. Site: AAATCACTAGTCGACTAGTGAATT at -28 (score 5.5). Genes: lndYR (SCAB_53951): Transcriptional regulator of landomycin production, GntR family; lndWA (SCAB_53961): Landomycin ABC transporter, ATP-binding protein; lndWP (SCAB_53971): Landomycin ABC transporter, permease protein.
